MNXR105800: Y+LAT2 Utilized transport

Reaction: Na(+) (MNXM27) [side 1] + L-homoserine (MNXM353) [side 1] + L-phenylalanine (MNXM741664) [side 2] = Na(+) (MNXM27) [side 2] + L-homoserine (MNXM353) [side 2] + L-phenylalanine (MNXM741664) [side 1]
Mass and charge balanced. Transport between compartments.
Compounds:
- Na(+) (MNXM27; chebi:29101), Na, charge 1, SMILES [Na+]
- L-homoserine (MNXM353; chebi:57476), C4H9NO3, charge 0, SMILES [NH3+][C@@H](CCO)C(=O)[O-]
- L-phenylalanine (MNXM741664; chebi:58095), C9H11NO2, charge 0, SMILES [NH3+][C@@H](CC1=CC=CC=C1)C(=O)[O-]

The same reaction in each source database:
- BiGG r1888 (Y+LAT2 Utilized transport): L-Homoserine [cytosol] + Sodium [cytosol] + L-Phenylalanine [extracellular] = L-Phenylalanine [cytosol] + L-Homoserine [extracellular] + Sodium [extracellular]
- VMH r1888: Sodium [extracellular] + L-homoserine [extracellular] + L-phenylalanine [cytosol] => Sodium [cytosol] + L-homoserine [cytosol] + L-phenylalanine [extracellular]
